cobamamide (Homo sapiens): relations recorded in Recon X
Pathway Commons derived these pairs by rule from the database's reactions. Any PMIDs belong to those reactions, and may not test the pair.

cobamamide is produced from cob(I)alamin [PMID 6313022, 12438653, 14633777].
cobamamide is used to produce ATP(4-) [PMID 6313022, 12438653, 14633777]; cob(I)alamin [PMID 6313022, 12438653, 14633777].
cobamamide reacts with triphosphate(5-) [PMID 6313022, 12438653, 14633777].